Glycolysis in Mycolicibacterium vanbaalenii (strain DSM 7251 / JCM 13017 / BCRC 16820 / KCTC 9966 / NRRL B-24157 / PYR-1) (Mycobacterium vanbaalenii)

Class: Carbohydrate degradation

Sub-pathway: D-glyceraldehyde 3-phosphate and glycerone phosphate from D-glucose
Step 2 of 4: Glucose-6-phosphate isomerase, gene pgi (Mvan_4877), UniProt A1TEQ0, EC 5.3.1.9
  alpha-D-glucose 6-phosphate = beta-D-fructose 6-phosphate [RHEA:11816]
  Location: Cytoplasm
  Evidence for the pathway: by sequence model

Sub-pathway: D-glyceraldehyde 3-phosphate from glycerone phosphate
Step 1 of 1: Triosephosphate isomerase, gene tpiA (Mvan_2705), UniProt A1T8L2, EC 5.3.1.1
  D-glyceraldehyde 3-phosphate = dihydroxyacetone phosphate [RHEA:18585]
  Location: Cytoplasm
  Function: Involved in the gluconeogenesis. Catalyzes stereospecifically the conversion of dihydroxyacetone phosphate (DHAP) to D-glyceraldehyde-3-phosphate (G3P).
  Evidence for the pathway: by sequence model

Sub-pathway: pyruvate from D-glyceraldehyde 3-phosphate
Step 2 of 5: Phosphoglycerate kinase, gene pgk (Mvan_2704), UniProt A1T8L1, EC 2.7.2.3
  (2R)-3-phosphoglycerate + ATP = (2R)-3-phospho-glyceroyl phosphate + ADP [RHEA:14801]
  Location: Cytoplasm
  Evidence for the pathway: by sequence model
Step 4 of 5: Enolase, gene eno (Mvan_4771), UniProt A1TEE4, EC 4.2.1.11
  (2R)-2-phosphoglycerate = phosphoenolpyruvate + H2O [RHEA:10164]
  Cofactors: Mg(2+)
  Location: Cytoplasm. Secreted. Cell surface
  Function: Catalyzes the reversible conversion of 2-phosphoglycerate (2-PG) into phosphoenolpyruvate (PEP). It is essential for the degradation of carbohydrates via glycolysis.
  Evidence for the pathway: by sequence model
